Pathway figure: Two consecutive signals are requisite for inflammasome activation
Paper: The Role of Inflammasome in Abdominal Aortic Aneurysm and Its Potential Drugs. Suyu Pi, et al. Int J Mol Sci. 2024 May;25(9). PMC11084561, F3
Automatic matches of the figure's words to Homo sapiens gene names (unchecked): NLRP3, AIM2, GSDMD

Caption: Two consecutive signals are requisite for inflammasome activation. The activation of inflammasome requires the priming signal (Signal 1) and the activation signal (Signal 2). Priming signal (Signal 1): pathogen-associated molecular patterns (PAMPs) or damage/danger-associated molecular patterns (DAMPs) such as lipopolysaccharides (LPS) act as priming signals to activate the nuclear factor kappa-light-chain-enhancer of activated B cells (NF-κB) signaling pathway through binding to Toll-like receptors (TLRs), thereby increasing the expression of downstream proteins such as nucleotide-binding oligomerization domain-like receptor family pyrin domain-containing 3 (NLRP3), pro-interleukin (IL)-1β, and pro-IL-18. Activation signal (Signal 2): under the stimulation of PAMPs/DAMPs, K+ efflux and the presence of cytoplasmic double-stranded DNA (dsDNA) are common activation signals that induce the assembly of NLRP3 inflammasome and absent in melanoma 2 (AIM2) inflammasome, respectively, and other upstream events including lysosome-released cathepsins, mitochondrial reactive oxygen species (mtROS), and mitochondrial DNA (mtDNA) are also needed for NLRP3 inflammasome activation. Then, inactive pro-caspase-1 transforms into active caspase-1 via self-cleavage, which subsequently mediates pro-IL-1β and pro-IL-18 to cleave into mature IL-1β and IL-18, triggering inflammation. Gasdermin D (GSDMD) is also cleaved by caspase-1 into the N-terminal fragment of GSDMD (GSDMD-N), which forms oligomeric pores in the cell membrane and releases inflammatory factors such as IL-1β and IL-18, leading to pyroptosis
